rhoifolin
Danio rerio, Comparative Toxicogenomics Database, MeSH C089378

Interactions in context:
- rhoifolin inhibits the reaction [Scopolamine results in increased activity of ACHE protein] (PMID 32635149, 39378928)
- rhoifolin inhibits the reaction [Scopolamine results in decreased expression of BDNF mRNA] (PMID 39378928)
- rhoifolin inhibits the reaction [Scopolamine results in decreased activity of CAT protein] (PMID 32635149)
- rhoifolin inhibits the reaction [Scopolamine results in decreased expression of CREB1A mRNA] (PMID 39378928)
- rhoifolin inhibits the reaction [Scopolamine results in decreased expression of CREB1A protein] (PMID 39378928)
- rhoifolin inhibits the reaction [Scopolamine results in decreased expression of EGR1 mRNA] (PMID 39378928)
- rhoifolin inhibits the reaction [Scopolamine results in decreased expression of NFE2L2A mRNA] (PMID 39378928)
- rhoifolin inhibits the reaction [Scopolamine results in decreased expression of NPY mRNA] (PMID 39378928)

Effects on cell and tissue processes:
- rhoifolin inhibits the reaction [Scopolamine results in decreased behavior] (PMID 39378928)
- rhoifolin inhibits the reaction [Scopolamine results in increased cellular response to oxidative stress], in Brain (PMID 39378928)
- rhoifolin inhibits the reaction [Scopolamine results in decreased memory] (PMID 32635149, 39378928)
- rhoifolin inhibits the reaction [Scopolamine results in increased negative regulation of catalase activity], in Brain (PMID 32635149)
- rhoifolin inhibits the reaction [Scopolamine results in increased negative regulation of glutathione peroxidase activity], in Brain (PMID 32635149)
- rhoifolin inhibits the reaction [Scopolamine results in increased negative regulation of superoxide dismutase activity], in Brain (PMID 32635149)
- rhoifolin inhibits the reaction [Scopolamine results in decreased swimming behavior] (PMID 32635149, 39378928)
